Hypercatabolic hypoproteinemia
KEGG disease H01303
Also called: Immunodeficiency 43
Category: Hematologic disease

Hypercatabolic hypoproteinemia is a disorder of endogenous catabolism of albumin and immunoglobulin. FcRn is a heterodimeric receptor composed of a nonclassical MHC class I alpha-chain and beta-2-microglobulin (B2M) that binds two ligands, IgG and albumin. It has been suggested that a mutation in B2M gene causes this disease.

Genes
* B2M (beta-2-microglobulin)

Pathways
* Antigen processing and presentation (hsa04612)

Parent group
* MHC class I deficiency
* Combined immunodeficiency
* Disorders of adaptive immunity
* Primary immunodeficiency disease

Classification
* Human diseases in ICD-11 classification > 04 Diseases of the immune system > Primary immunodeficiencies > 4A01  Primary immunodeficiencies due to disorders of adaptive immunity

Cross-references
* ICD-11: 4A01.11
* MeSH: C565476
* OMIM: 241600

References
* Wani MA et al. Familial hypercatabolic hypoproteinemia caused by deficiency of the neonatal Fc receptor, FcRn, due to a mutant beta2-microglobulin gene. Proc Natl Acad Sci U S A 103:5084-9 (2006) doi:10.1073/pnas.0600548103
* Waldmann TA and Terry WD. Familial hypercatabolic hypoproteinemia. A disorder of endogenous catabolism of albumin and immunoglobulin. J Clin Invest 86:2093-8 (1990) PMID:2254461
